Candidate Homo sapiens genes, from OCR of the figure and alias matching: GATA4, MTOR, IL10, IL1A, TRAF3IP2
Candidate Mus musculus genes, from OCR of the figure and alias matching: Gata4, Mtor, Il10, Il1a, Traf3ip2

Caption: Multiple nonunidirectional levels through which autophagy-related processes in senescence affect regulation of SASP genes, often via NFkB activation. Activation of macroautophagy as an effector of senescence and spatial coupling of mTOR with autolysosomes lead to mTOR activation, which has been proposed to modulate SASP expression through multiple mechanisms. Autophagy-mediated degradation of Lamin B1 also promotes CCF formation, which up-regulates SASP genes through the cGAS–STING pathway. This has been suggested to occur by both nuclear membrane blebbing, which shuttles LADs to the cytoplasm, and loss of nuclear envelope integrity, which allows the escape of chromatin fragments. However, the activation of general autophagy during senescence is accompanied by an inhibition of p62-mediated selective autophagy, allowing stabilization of the GATA4 transcription factor, which regulates SASP genes via NFkB.
Paper: Short-term gain, long-term pain: the senescence life cycle and cancer. Adelyne Sue Li Chan, et al. Genes Dev. 2019 Feb 1;33(3-4):127-143. PMC6362810, F3
Pathway figure: Multiple nonunidirectional levels through which autophagy-related processes in senescence affect regulation of SASP genes, often via NFkB activation
